FILL in an organism that the file does not name
Subsystem of OptFlux repository model iBif452, a genome-scale metabolic model of an organism that the file does not name. It holds 8 reactions.

1. nucleoside-diphosphate kinase (ATP:dTDP) (NDPK4), EC 2.7.4.6
   ATP_C10H16N5O13P3 + dTDP_C10H16N2O11P2 <=> ADP_C10H15N5O10P2 + dTTP_C10H17N2O14P3  (cytosol)

2. nucleoside-diphosphate kinase (ATP:CDP) (NDPK3), EC 2.7.4.6
   ATP_C10H16N5O13P3 + CDP_C9H15N3O11P2 <=> ADP_C10H15N5O10P2 + CTP_C9H16N3O14P3  (cytosol)

3. phosphoribosylanthranilate isomerase (irreversible) (PRAIi), EC 5.3.1.24
   N-(5-Phospho-D-ribosyl)anthranilate_C12H13NO9P => 1-(2-Carboxyphenylamino)-1-deoxy-D-ribulose 5-phosphate_C12H16NO9P  (cytosol)

4. indole-3-glycerol-phosphate synthase (IGPS), EC 4.1.1.48
   H+ + 1-(2-Carboxyphenylamino)-1-deoxy-D-ribulose 5-phosphate_C12H16NO9P => H2O_H2O + CO2_CO2 + C'-(3-Indolyl)-glycerol 3-phosphate_C11H12NO6P  (cytosol)

5. histidinol-phosphatase (HISTP), EC 3.1.3.15
   H2O_H2O + L-Histidinol phosphate_C6H12N3O4P => Phosphate_H3O4P + L-Histidinol_C6H11N3O  (cytosol)

6. methionine synthase (METS), EC 2.1.1.13
   L-Homocysteine_C4H9NO2S + 5-Methyltetrahydrofolate_C20H25N7O6 => H+ + L-Methionine_C5H11NO2S + 5,6,7,8-Tetrahydrofolate_C19H23N7O6  (cytosol)

7. serine O-acetyltransferase (SERAT), EC 2.3.1.30
   L-Serine_C3H7NO3 + Acetyl-CoA_C23H38N7O17P3S <=> Coenzyme A_C21H36N7O16P3S + O-Acetyl-L-serine_C5H9NO4  (cytosol)

8. cysteine synthase (CYSS), EC 2.5.1.47
   Hydrogen sulfide_H2S + O-Acetyl-L-serine_C5H9NO4 => H+ + Acetate_C2H4O2 + L-Cysteine_C3H7NO2S  (cytosol)